MNXR162349: Metabolism (Formation/Degradation) of ProLysPro

Reaction: 2 L-proline + L-lysine = Prolyl-Lysyl-Proline + 2 H2O
Mass and charge balanced.

The same reaction in each source database:
- BiGG PROLYSPROr (Metabolism (Formation/Degradation) of ProLysPro): L-Lysine + 2 L-Proline = 2 H2O H2O + Prolyl-Lysyl-Proline
- VMH PROLYSPROr: 2 Water + Prolyl-Lysyl-Proline => L-lysine + 2 L-proline
